Organism: Homo sapiens
Source: PhosphoSitePlus disease-associated sites

Proteins with decreased modification (2):
- AKT1 (AKT serine/threonine kinase 1): S473-p decreased (nonalcoholic steatohepatitis (NASH)); PMID 18316359
- FOXO1 (forkhead box O1): S256-p decreased (nonalcoholic steatohepatitis (NASH)); PMID 18316359

Disease: hepatitis
